Organism: Homo sapiens
Source: CORUM
Cell line: HEK293 cells, human fetal brain tissue
Purification: two hybrid; coimmunoprecipitation
Reference: PMID 10022914

Subunits (2):
- PITPNM3 (PITPNM family member 3): Membrane-associated phosphatidylinositol transfer protein 3
- PTK2B (protein tyrosine kinase 2 beta): Protein-tyrosine kinase 2-beta

Complex: PITPNM3-PTK2B complex
The protein tyrosine kinase PYK2 has been implicated in signaling pathways activated by G-protein-coupled receptors, intracellular calcium, and stress signals. The three Nir proteins (NIR1, NIR2, and NIR3) bind to the amino-terminal domain of PYK2. Nirs are calcium-binding proteins that exhibit phosphatidylinositol (PI) transfer activity in vivo. Activation of PYK2 by agents that elevate intracellular calcium or by phorbol ester induce tyrosine phosphorylation of Nirs. The Nir and rdgB proteins seem to represent a new family of evolutionarily conserved PYK2-binding proteins that play a role in the control of calcium and phosphoinositide metabolism downstream of G-protein-coupled receptors (PMID: 10022914).
Synonyms: NIR1-PYK2 complex
Functions: protein tyrosine kinase activity; calcium ion binding; phosphatidylinositol transfer activity; protein tyrosine kinase binding
Drugs: Lorlatinib impacts focal adhesion signaling and shows polypharmacology in ROS1+ lung cancer by targeting ROS1 and PYK2 (PMID: 37848034).
